Possible Homo sapiens genes, matched automatically to the figure's text: MSTN, SMAD3, NOX4
Possible Mus musculus genes, matched automatically to the figure's text: Mstn, Smad3, Nox4, mn

Caption: Figure
Paper: Myostatin silencing inhibits podocyte apoptosis in membranous nephropathy through Smad3/PKA/NOX4 signaling pathway. Juan Wang, et al. Open Med (Wars). 2023;18(1):20220615. PMC10037167, F1
Pathway figure: Myostatin silencing inhibits podocyte apoptosis in membranous nephropathy through Smad3/PKA/NOX4 signaling pathway
